# C1b-C1y:*-O2x:C1c+P1b-C1y+P1b; O1a-O2x:*-C1y:C1c-C1y
KEGG reaction class RC01298 (atom-type changes at the reaction centre, the different atoms and the matched atoms)

Substrate-product pairs
  (S)-2-Hydroxypropylphosphonate / Fosfomycin

Reactions
  (S)-2-Hydroxypropylphosphonate + Hydrogen peroxide <=> Fosfomycin + 2 H2O (R08863)
